Automatic matches of the figure's words to Homo sapiens gene names (unchecked): RAD51, XPC, RAD23B, LIG1, PCNA, XRCC1, POLB
Automatic matches of the figure's words to Mus musculus gene names (unchecked): Rad51, Xpc, Rad23b, Lig1, mut1, Pcna, Xrcc1, Polb

Caption: DNA repair pathways. (A) Repair of bulky adducts via the Nucleotide excision repair pathway. (B) Repair of mismatches via the mismatch repair pathway. (C) Repair of DNA double-strand breaks via the homologous recombination and non-homologous end-joining pathways. (D) Repair of DNA single strand breaks and damaged and oxidized bases via the base excision repair pathway. Figure created with Biorender.
Paper: The Therapeutic Potential of DNA Damage Repair Pathways and Genomic Stability in Lung Cancer. Joshua T. Burgess, et al. Front Oncol. 2020;10:1256. PMC7399071, F2
Pathway figure: DNA repair pathways
